MNXR197689: D-galactose transport via ABC system

Reaction: D-Galactose (MNXM1364488) [side 1] + H(+) (MNXM1) [side 1] + ADP (MNXM40333) [side 1] + phosphate (MNXM9) [side 1] = D-Galactose (MNXM1364488) [side 2] + ATP (MNXM3) [side 1] + H2O (WATER) [side 1]
Mass and charge balanced. Transport between compartments.
Compounds:
- D-Galactose (MNXM1364488; biggM:gal), C6H12O6, charge 0, SMILES OC[C@H]1O[C@H](O)[C@H](O)[C@@H](O)[C@H]1O
- H(+) (MNXM1; mnx:PROTON), H, charge 1, SMILES [H+]
- ADP (MNXM40333; chebi:456216), C10H12N5O10P2, charge -3, SMILES NC1=NC=NC2=C1N=CN2[C@@H]1O[C@H](COP(=O)([O-])OP(=O)([O-])[O-])[C@@H](O)[C@H]1O
- phosphate (MNXM9; chebi:43474), HO4P, charge -2, SMILES [H]OP(=O)([O-])[O-]
- ATP (MNXM3; chebi:30616), C10H12N5O13P3, charge -4, SMILES NC1=NC=NC2=C1N=CN2[C@@H]1O[C@H](COP(=O)([O-])OP(=O)([O-])OP(=O)([O-])[O-])[C@@H](O)[C@H]1O
- H2O (WATER; mnx:WATER), H2O, charge 0, SMILES [H]O[H]
EC numbers: 3.6.3.17 (Transferred entry: 7.5.2.8)

The same reaction in each source database:
- BiGG GALabc (D-galactose transport via ABC system): ADP C10H12N5O10P2 [cytosol] + D-Galactose [cytosol] + H+ [cytosol] + Phosphate [cytosol] = ATP C10H12N5O13P3 [cytosol] + H2O H2O [cytosol] + D-Galactose [extracellular]
- BiGG GALabcpp (D-galactose transport via ABC system (periplasm)): ADP C10H12N5O10P2 [cytosol] + D-Galactose [cytosol] + H+ [cytosol] + Phosphate [cytosol] = ATP C10H12N5O13P3 [cytosol] + H2O H2O [cytosol] + D-Galactose [periplasm]
